fusicoccin P (cpd33100) in ModelSEED biochemistry

formula C27H44O9, charge 0, mass 512.639; SMILES COC[C@H]1CC[C@@H]2/C1=C\[C@]1(C)C(=C(C(C)C)C[C@@H]1O)[C@@H](O[C@H]1O[C@H](CO)[C@@H](O)[C@H](O)[C@H]1O)[C@H](O)[C@@H]2C; InChIKey VOMYWCJIBGWNMX-ODELHIPGSA-N

MetaCyc CPD-16839

Formed in:
- fusicocca-1,10(14)-diene-8beta,16-diol => fusicoccin P (rxn46218)
Consumed in:
- DMAPP + fusicoccin P <=> PPi + diterpene glucoside (rxn44427)